Ortholog: bridge-like lipid transfer protein family member 3B
KEGG ortholog K28454
Symbol: BLTP3B, SHIP164A, UHRF1BP1L

Genes in model organisms
Homo sapiens (human): BLTP3B
Drosophila melanogaster (fruit fly): CG34126
Rattus norvegicus (rat): Bltp3b
